LCP2 (Homo sapiens): relations recorded in Comparative Toxicogenomics Database
Gene-to-gene relations here were derived automatically, often by joining two papers through a shared chemical. They need not mean that one gene acts on the other.

LCP2 changes the state of MAPK1 [PMID 16439309]; MAPK3 [PMID 16439309].
LCP2 controls expression of PXN [PMID 16439309].
LCP2 has its expression controlled by NOG [PMID 27188386].
LCP2 is affected by 2-(2-amino-3-methoxyphenyl)chromen-4-one [PMID 16439309]; N(alpha)-methyl-L-tryptophan [PMID 31054353]; Resveratrol [PMID 23557933]; S-(1,2-dichlorovinyl)-L-cysteine [PMID 35811015]; T-2 toxin [PMID 34581912]; Tolmetin glucuronide [PMID 26528891]; Vincristine [PMID 23649840]; aflatoxin B1 [PMID 27153756]; all-trans-retinoic acid [PMID 15498508, 16439309, 33167477]; benzo[a]pyrene [PMID 17879257, 21569818, 27901495, 30157460]; curcumin [PMID 17198877]; dorsomorphin [PMID 27188386]; ethyl methanesulfonate [PMID 23649840]; isotretinoin [PMID 20436886]; methotrexate [PMID 24449571]; methyl methanesulfonate [PMID 23649840]; nickel atom [PMID 24768652, 25583101]; paclitaxel [PMID 15907983]; paracetamol [PMID 21420995]; silicon dioxide [PMID 23806026]; sodium arsenite [PMID 29301061]; styrene [PMID 15212811]; tamibarotene [PMID 15498508]; valproic acid [PMID 23179753, 26272509, 27188386].